MNXR196030: reaction in the MetaNetX namespace

Reaction: (2E)-2-hydroxypenta-2,4-dienoate + phthalate + 3 H(+) = 2-Hydroxy-6-oxo-6-(2-carboxyphenyl)-hexa-2,4-dienoate + H2O
Mass and charge balanced.
Compounds:
- (2E)-2-hydroxypenta-2,4-dienoate (MNXM1107795; chebi:60886), C5H5O3, charge -1, SMILES C=C/C=C(/O)C(=O)[O-]
- phthalate (MNXM1245; chebi:17563), C8H4O4, charge -2, SMILES O=C([O-])C1=CC=CC=C1C(=O)[O-]
- H(+) (MNXM1; mnx:PROTON), H, charge 1, SMILES [H+]
- 2-Hydroxy-6-oxo-6-(2-carboxyphenyl)-hexa-2,4-dienoate (MNXM1364760; chebi:80407), C13H10O6, charge 0, SMILES O=C(O)C1=C(C(=O)/C=C\C=C(\O)C(=O)O)C=CC=C1
- H2O (WATER; mnx:WATER), H2O, charge 0, SMILES [H]O[H]
EC numbers: 3.7.1.-

The same reaction in each source database:
- KEGG R07802: 2-Hydroxy-6-oxo-6-(2-carboxyphenyl)-hexa-2,4-dienoate + H2O <=> Phthalate + 2-Hydroxy-2,4-pentadienoate
